Text mining of the figure suggests these Homo sapiens genes: DBP, CYP11A1, CYP17A1, STAR, SCARB1, HSD17B3, AR, SRD5A2, MAPK14, MAPK10, SHH, FGF10, BMP4

Caption: Mechanisms by which phthalates affected sex steroids-related pathways. During the development of offspring, DBP caused abnormal testicular structure. DBP and DEHP hindered testosterone synthesis and androgen signaling through various mechanisms, such as downregulating key enzymes involved in androgen synthesis, antagonizing AR, and reducing TGFB1I1 expression to inhibit nuclear translocation. This impaired androgen pathway may subsequently inhibit the expression of androgen-related genes. Simultaneously, DEHP and DBP also activated estrogen signaling by promoting the expression of ERβ and ERα, respectively. ARE: Androgen response element. (Solid arrows represent mechanisms that have been demonstrated in the included studies). Dashed arrows indicate that mechanisms were proposed but were not experimentally validated in the included studies. Diamond-shaped icons represent the mechanisms that have been validated in vitro experiment in the included studies)
Paper: The potential mechanisms underlying phthalate-induced hypospadias: a systematic review of rodent model studies. Youtian Zhang, et al. Front Endocrinol (Lausanne). 2024;15(NA). PMC11652206, F2
Pathway figure: Mechanisms by which phthalates affected sex steroids-related pathways
